Organism: Mus musculus

Components:
Vps4b (Vacuolar protein sorting-associated protein 4B, UniProt P46467)
Vps4a (Vacuolar protein sorting-associated protein 4A, UniProt Q8VEJ9)

Evidence: biological system reconstruction evidence based on inference from background scientific knowledge used in manual assertion (ECO:0005547)
References: PMID 21925211

Complex: VPS4A/B complex
Complex Portal accession: CPX-340
Also called: Vacuolar protein sorting-associated complex; ESCRT-IV complex

An AAA-ATPase that is probably the main energy-providing system for the membrane deformation and abscission function of the ESCRT machinery. Required for the dissociation and recycling of ESCRT-III complex (CPX-332/CPX-333) subunits from vesicle and plasma membranes as well as the midbody during the final stages of cytokinesis where it causes constriction of the ESCRT-III polymer and fission of the associated membrane neck. Multiple disassembly reactions are performed until ESCRT-III dissociation has been completed. VPS4 ATPase activity is regulated by a) ESCRT-III interactions with VPS4 which enhance ATP hydrolysis by relieving autoinhibition of the AAA domain and b) binding of the VTA1 homodimers (Q9CR26) which both promotes VPS4 oligomerization and enhances ATP hydrolysis. Binding of ESCRT-III subunits CHMP1B (Q99LU0/Q9CQD4) or CHMP5 (Q9D7S9) to the amino-terminal of VTA1 relieves autoinhibition within VTA1 to further enhance stimulation of VPS4 ATP hydrolysis. Binding of IST1 (Q9CX00) to VPS4 negatively regulates VPS4 activity by blocking binding to the ESCRT machinery.

Properties: Soluble, catalytically inactive dimers or hexamers oligomerise upon interaction of its MIT domain with ESCRT-III MIM1 and/or MIM2 domains forming two stacked hexameric or heptameric rings with a central pore through which ESCRT-III substrates are translocated in an ATP-dependent manner.

Gene Ontology: ATPase activity (GO:0016887); nuclear envelope reassembly (GO:0031468); plasma membrane repair (GO:0001778); nucleus organization (GO:0006997); autophagosome maturation (GO:0097352); autophagy (GO:0006914); plasma membrane (GO:0005886); ATP binding (GO:0005524); nuclear pore (GO:0005643); midbody (GO:0030496); multivesicular body assembly (GO:0036258); ATPase complex (GO:1904949); midbody abscission (GO:0061952); late endosome to lysosome transport via multivesicular body sorting pathway (GO:0061764); multivesicular body sorting pathway (GO:0071985); membrane fission (GO:0090148); viral budding from plasma membrane (GO:0046761)